Text mining of the figure suggests these Homo sapiens genes: ICAM3, NFKB1, HMGB1, AGER, ICAM4, ICAM1, ICAM5, ICAM2, TNF, IL6

Caption: Potential mechanism of UA-induced inflammation in endothelial cell. High uric acid stimulates the RAGE signaling pathway and activates NF-κB, which results in the production and release of proinflammatory cytokines, including the expression and extracellular release of HMGB1 in endothelial cells. As a high affinity ligand of RAGE, HMGB1 interacts with RAGE and contributes to the amplification of the inflammatory response and finally induces endothelial dysfunction. Blockade of RAGE by anti-RAGE antibody can suppress the HMGB1/RAGE signaling pathway, therefore alleviating endothelial dysfunction.
Paper: Uric Acid Induces Endothelial Dysfunction by Activating the HMGB1/RAGE Signaling Pathway. Wei Cai, et al. Biomed Res Int. 2017;2017:4391920. PMC5237466, F5
Pathway figure: Mechanism of UA-induced inflammation in endothelial cell
